The sphingolipid metabolic network
Role of sphingosine kinase localization in sphingolipid signaling. Binks W Wattenberg. World J Biol Chem. 2010 Dec 26;1(12):362-368. PMC3083941, Figure 1

The sphingolipid metabolic network. A: Schematic representation of the sphingolipid metabolic pathway. Note that the degradative enzymes for sphingosine kinase, the specific sphingosine-1-phosphate phosphatases SPP1/2 and the sphingosine-1-phosphate lyase are intrinsic membrane proteins of the endoplasmic reticulum. Similarly, the enzymes for ceramide biosynthesis, serine palmitoyl transferase, 3-keto sphingosine reductase, and the ceramide synthases, are intrinsic membrane enzymes of the endoplasmic reticulum; B: Structures of lipids in the sphingosine and ceramide biosynthetic pathway. Note that sphingosine is initially produced by the hydrolysis of ceramide by ceramidases. Dihydroceramide is directly produced by the de novo biosynthetic pathway of ceramide biosynthesis. Modified from Siow et al[], 2010.
